PROTEIN-NRIIP (cpd29529) in ModelSEED biochemistry

Formed in:
- ATP + PROTEIN-NRII <=> ADP + PROTEIN-NRIIP (rxn28039)
- ATP + GLNL-CPLX <=> ADP + PROTEIN-NRIIP (rxn28774)
Consumed in:
- GLNG-CPLX + PROTEIN-NRIIP <=> PROTEIN-NRII + PROTEIN-NRIP (rxn28040)
- GLNG-CPLX + PROTEIN-NRIIP <=> GLNL-CPLX + PROTEIN-NRIP (rxn28775)